COX6A2: pathway-derived functional interactions
Reactome functional interaction network. Organism: Homo sapiens.

- COX6A2 inhibits (-) and is acted on by [activation, inhibition] HIGD1C.
- COX6A2 is acted on by [activation] HIGD1A, HIGD2A, RAB5IF.
- COX6A2 is functionally linked, without direction, to [catalysis, inhibition] CYCS.
- COX6A2 is functionally linked, without direction, to [same complex, same reaction, shared input] COX4I1, COX4I2, COX5A, COX6B1, COX6B2, COX6C, COX7A1, COX7A2, COX7A2L, COX7B, COX7C, COX8A, COX8C, MT-CO1, MT-CO2, MT-CO3, NDUFA4.
- COX6A2 is functionally linked, without direction, to [same complex, same reaction] COX5B.
- COX6A2 is functionally linked, without direction, to [same reaction] COX6A1.
- COX6A2 is functionally linked, without direction, to [shared input] CMC1, COA1, COA3, COX14, SMIM20, SURF1.